UNC5C: pathway-derived functional interactions
Reactome functional interaction network. Organism: Homo sapiens.

UNC5C is acted on by [catalysis, same complex, shared input] SRC.
UNC5C is functionally linked, without direction, to [same complex, shared input] DCC, FYN, NTN1, PTK2, PTPN11, YES1.